NDUFA5: innate immunity interactions
Curated in InnateDB. Organism: Homo sapiens.

ADRB2 interacts with NDUFA5 (physical association). coimmunoprecipitation, epithelial cell, embryonic kidney cell line, PMID 23798571; affinity chromatography technology, PMID 23798571